oxidized 1-acyl-sn-glycero-3-phosphocholine

SwissLipids class SLM:000782263.
Parent class: 1-acyl-sn-glycero-3-phosphocholine
ChEBI: CHEBI:167116
Lipid structures in the class: 4